Signaling reactions induced by thrombopoietin
A network map of thrombopoietin signaling. Firdous A. Bhat, et al. J Cell Commun Signal. 2018 Dec;12(4):737-743. PMC6235774, F1

A schematic representation of signaling reactions induced by thrombopoietin. The pathway map was generated using PathVisio tool and is available in NetPath. Different types of reactions in THPO pathway map are distinguished with different colors and arrows as provided in the legend. Solid and indirect arrows represent direct and indirect reactions respectively. The major pathways activated by THPO are JAK/STAT, MAPK/ERK and PIK3/AKT

Candidate Homo sapiens genes, from OCR of the figure and alias matching: THPO, MPL, IRS2, PRKCE, CTTN, CRK, PRKACA, BRAF, HRAS, KRAS, TEC, MTOR, PRKCD, AN, CA1, GAA, POR
